Reaction: CDP + H(+) + Thioredoxin = dCDP + trdox + H2O
Mass and charge balanced.
Compounds:
- CDP (MNXM1102191; chebi:58069), C9H12N3O11P2, charge -3, SMILES NC1=NC(=O)N([C@@H]2O[C@H](COP(=O)([O-])OP(=O)([O-])[O-])[C@@H](O)[C@H]2O)C=C1
- H(+) (MNXM1; mnx:PROTON), H, charge 1, SMILES [H+]
- Thioredoxin (MNXM741334; keggC:C00342), C10H14N4O4S2*4, charge 0, SMILES [*]N[C@@H](CS)C(=O)N[C@@H]([*])C(=O)N[C@@H]([*])C(=O)N[C@@H](CS)C([*])=O
- dCDP (MNXM411; chebi:58593), C9H12N3O10P2, charge -3, SMILES NC1=NC(=O)N([C@H]2C[C@H](O)[C@@H](COP(=O)([O-])OP(=O)([O-])[O-])O2)C=C1
- trdox (MNXM729079; seedM:cpd11420), C10H13N4O4S2*4, charge 1, SMILES [*][NH2+][C@H]1CSSC[C@@H](C([*])=O)NC(=O)[C@H]([*])NC(=O)[C@H]([*])NC1=O
- H2O (WATER; mnx:WATER), H2O, charge 0, SMILES [H]O[H]

The same reaction in each source database:
- ModelSEED: H2O + dCDP + trdox = CDP + trdrd
- ModelSEED: CDP + trdrd = H2O + dCDP + trdox

Names: 2'-Deoxycytidine diphosphate:oxidized-thioredoxin 2'-oxidoreductase; R02024; cdp reductase; ribonucleoside-diphosphate reductase (CDP); ribonucleoside-diphosphate reductase alpha chain; ribonucleoside-diphosphate reductase beta chain; ribonucleoside-diphosphatereductase-CDP; ribonucleoside-diphosphate reductase (CDP), nuclear; RNDR3n; ribonucleoside-diphosphate reductase
EC numbers: 1.17.4.1 (ribonucleoside-diphosphate reductase)
Source identifiers: ModelSEED rxn06076, ModelSEED rxn30430
MetaNetX MNXR146329
